glutamine synthetase
KEGG ortholog K01915
Symbol: glnA, GLUL
EC: 6.3.1.2

Reactions catalysed:
* ATP + L-Glutamate + Ammonia <=> ADP + Orthophosphate + L-Glutamine (R00253)

Pathways:
* Arginine biosynthesis (map00220)
* Alanine, aspartate and glutamate metabolism (map00250)
* Glyoxylate and dicarboxylate metabolism (map00630)
* Nitrogen metabolism (map00910)
* Metabolic pathways (map01100)
* Biosynthesis of secondary metabolites (map01110)
* Microbial metabolism in diverse environments (map01120)
* Biosynthesis of amino acids (map01230)
* Two-component system (map02020)
* Plant hormone signal transduction (map04075)
* Necroptosis (map04217)
* Glutamatergic synapse (map04724)
* GABAergic synapse (map04727)

Modules:
* Ornithine-ammonia cycle (M00978)

Diseases:
* Early infantile epileptic encephalopathy (H00606)
* Congenital systemic glutamine deficiency (H00923)
* Secondary hyperammonemia (H01400)

Functional classification:
* KEGG Orthology (KO) > Brite Hierarchies > Protein families: signaling and cellular processes > Exosome
* Enzymes > 6. Ligases > 6.3  Forming carbon-nitrogen bonds > 6.3.1  Acid-D-ammonia (or amine) ligases (amide synthases) > 6.3.1.2  glutamine synthetase
* Exosome > Exosomal proteins > Exosomal proteins of other body fluids (saliva and urine)

Genes in model organisms:
* Homo sapiens (human): GLUL
* Mus musculus (house mouse): Glul
* Drosophila melanogaster (fruit fly): Gs2, Gs1
* Caenorhabditis elegans (nematode): gln-6, gln-1, gln-5, gln-2, gln-3
* Saccharomyces cerevisiae (budding yeast): GLN1
* Arabidopsis thaliana (thale cress): GLN1;5, GSR2, GLN1.3, GLN1;4, GS2, GSR_1
* Escherichia coli K-12 MG1655: glnA
* Bacillus subtilis subsp. subtilis 168: glnA
* Rattus norvegicus (rat): Glul
* Danio rerio (zebrafish): glula, glulb, glulc
* Schizosaccharomyces pombe (fission yeast): gln1
* Oryza sativa japonica (Japanese rice): GLN1-1, GLN1-2, GLN1-3, 24K23.12
* Mycobacterium tuberculosis H37Rv: glnA3, glnA1, glnA2, glnA4
* Pseudomonas aeruginosa PAO1: spuI, spuB, PA1566, PA2040, PA3356, glnA, PA5508, PA5522
* Synechocystis sp. PCC 6803: glnN, glnA

Cross-references:
* COG: COG0174
* GO: 0004356

References:
* Newsholme P et al. Glutamine and glutamate as vital metabolites. Braz J Med Biol Res 36:153-63 (2003) doi:10.1590/S0100-879X2003000200002
* Van den Hoff MJ et al. cDNA sequence of the long mRNA for human glutamine synthase. Biochim Biophys Acta 1090:249-51 (1991) PMID:1681907
